Candidate Homo sapiens genes, from OCR of the figure and alias matching: FZD4, LRP6, LRP5, CTNNB1, MFSD2A, CAV1, PLVAP

Caption: Proposed model explaining the impact of endothelial β-catenin deficiency on intercellular junctions, transcytosis, and fenestrations in BBB ECs. (A) In a healthy state or the presence of β-catenin, a natural Wnt ligand (Wnt3a) or GSK-3β inhibitor (LiCl) that activates the Wnt/β-catenin signaling pathway, TJs and AJs are strengthened, and endothelial transcytosis and expression of Plvap is repressed, thereby collectively maintaining the BBB integrity. (B) In the disease state, or with the deletion of β-catenin that compromises the Wnt/β-catenin signaling pathway, TJs and AJs are weakened and endothelial transcytosis is increased, which lead to BBB breakdown. No fenestrations and expression of Plvap are induced upon acute deletion of endothelial β-catenin.
Paper: Endothelial β-Catenin Deficiency Causes Blood-Brain Barrier Breakdown via Enhancing the Paracellular and Transcellular Permeability. Basharat Hussain, et al. Front Mol Neurosci. 2022;15:895429. PMC9125181, F7
Pathway figure: Endothelial Beta-Catenin Deficiency Causes Blood-Brain Barrier Breakdown via Enhancing the Paracellular and Transcellular Permeability
